Signal transduction through the MAPK cascade
Pre-assembled complexes and allosteric effects: parallels between eukaryotic phosphorylation cascades and membrane fusion during herpesviral entry. Gonzalo L. Gonzalez-Del Pino, et al. J Virol. 2026 Feb;100(2). PMC12911881, F2

Signal transduction through the MAPK cascade. (A) A linear cascade view of a generic signal transduction pathway. (B) A traditional linear view of MAPK signal transduction. The small GTPase RAS detects cues from extracellular receptors and activates the MAP kinase RAF, which phosphorylates and activates its downstream target, MEK. MEK then phosphorylates and activates ERK, leading to growth and/or proliferation
